Pathway figure: Proposed biosynthetic pathway of discorhabdins and structurally related metabolites (adapted from references [,,,,])
Paper: Chemistry, Chemotaxonomy and Biological Activity of the Latrunculid Sponges (Order Poecilosclerida, Family Latrunculiidae). Fengjie Li, et al. Mar Drugs. 2021 Jan;19(1):27. PMC7827931, S1
Candidate Mus musculus genes, from OCR of the figure and alias matching: Pah, oh, Br
